Reaction: indan-1-ol (CHEBI:16697) + NAD(1-) (CHEBI:57540) => hydron (CHEBI:15378) + indan-1-one (CHEBI:17404) + NADH(2-) (CHEBI:57945)

Catalytic residues:
- Asp50 (Asp50 in PDB 1mrq chain A, CATH 3.20.20.100): electrostatic stabiliser
- Tyr55 (Tyr55 in PDB 1mrq chain A, CATH 3.20.20.100): proton shuttle (general acid/base)
- Lys84 (Lys84 in PDB 1mrq chain A, CATH 3.20.20.100): modifies pKa
- His117 (His117 in PDB 1mrq chain A, CATH 3.20.20.100): proton shuttle (general acid/base)

Mechanism proposal 1 (rating 3 of 3): This enzyme displays a sequential ordered kinetic mechanism, in which the pyridine nucleotide cofactor binds first and leaves last. It is a class A dehydrogenase which catalyses direct hydride transfer of the pro-R hydrogen from the C4 position of the nicotinamide ring to the acceptor carbonyl at C3 of the steroid substrate.
Step 1. 
References: (PMID:8146147); (PMID:9261071); (PMID:8718859); (PMID:12899831); (PMID:21272640); (PMID:18620380)

The enzyme is indanol dehydrogenase (EC 1.1.1.112), M-CSA entry 858. Reference protein: AKR1C1 (Q04828) of Homo sapiens (Human).
Converts progesterone to its inactive form, 20-alpha-dihydroxyprogesterone (20-alpha-OHP). In the liver and intestine, may have a role in the transport of bile. May have a role in monitoring the intrahepatic bile acid concentration. Has a low bile-binding ability. May play a role in myelin formation.
